Ortholog: serine proteinase stubble
KEGG ortholog K24133
Symbol: Sb
EC: 3.4.21.-

Functional classification
KEGG Orthology (KO) > Brite Hierarchies > Protein families: metabolism > Peptidases and inhibitors
Peptidases and inhibitors > Serine peptidases > Family S1: chymotrypsin family

Genes in model organisms
Drosophila melanogaster (fruit fly): Sb

References
Appel LF et al. The Drosophila Stubble-stubbloid gene encodes an apparent transmembrane serine protease required for epithelial morphogenesis. Proc Natl Acad Sci U S A 90:4937-41 (1993) PMID:7685111
